muconate cycloisomerase
Rhea reaction RHEA:30031

Enzyme classification: EC 5.5.1.1, muconate cycloisomerase
Equation: (S)-muconolactone = cis,cis-muconate + H(+)
Left side:
- (S)-muconolactone [(S)-5-oxo-2,5-dihydro-2-furylacetate]: CHEBI:58736; formula C6H5O4, charge -1; SMILES O=C([O-])C[C@H]1C=CC(=O)O1
Right side:
- cis,cis-muconate: CHEBI:32379; formula C6H4O4, charge -2; SMILES O=C([O-])/C=C\C=C/C(=O)[O-]
- H(+) [hydron]: CHEBI:15378; formula H, charge 1; SMILES [H+]
Reaction SMILES (left to right): O=C([O-])C[C@H]1C=CC(=O)O1>>O=C([O-])/C=C\C=C/C(=O)[O-].[H+]
Status: approved, chemically balanced.
Gene Ontology function: GO:0018849 muconate cycloisomerase activity
Cross-references: MetaCyc MUCONATE-CYCLOISOMERASE-RXN; KEGG R06989

Enzymes curated in Swiss-Prot (6 proteins, 5 organisms):
- Pseudomonas putida (Arthrobacter siderocapsulatus): catB, Muconate cycloisomerase 1 (P08310; experimental; PMID:5330966)
- Acinetobacter baylyi (strain ATCC 33305 / BD413 / ADP1): catB, Muconate cycloisomerase 1 (Q43931; by similarity)
- Acinetobacter lwoffii: catB1, Muconate cycloisomerase 1-1 (O33946; by similarity); catB2, Muconate cycloisomerase 1-2 (O33949; by similarity)
- Cutaneotrichosporon cutaneum (Yeast) (Trichosporon cutaneum): Muconate cycloisomerase 1 (P46057; by similarity)
- Rhodococcus opacus (Nocardia opaca): catB, Muconate cycloisomerase 1 (P95608; by similarity)

Literature: PMID:19220063, PMID:21541743, PMID:13211620, PMID:2215699, PMID:5330966
